Organism: Homo sapiens
Modification: phosphorylation

Substrates and sites (the sources may list a subunit or partner of the modifying enzyme):
DNAJB1: Ser149 [PhosphoSite, REACH, SIGNOR; PMID 24309468]; Ser151 [PhosphoSite, RLIMS-P, SIGNOR; PMID 24309468]; Ser171 [PhosphoSite, SIGNOR; PMID 24309468]
EEF2K: Ser377 [HPRD, KEA, PhosphoSite, SIGNOR, phosphoELM; PMID 12171600]
FOXO3: Ser215 [Reactome, SIGNOR, Sparser, dbPTM; PMID 21329882, 22800433]; Ser551 [dbPTM; PMID 21329882]; Ser555 [PhosphoSite, SIGNOR, dbPTM; PMID 17711846, 21329882]
JUN: Ser63 [REACH, SIGNOR, Sparser; PMID 32690100]
KALRN: Ser487 [PhosphoSite, SIGNOR; PMID 22508986]
MAPK4: Ser186 [REACH, SIGNOR; PMID 1319925, 28252035]
PLA2G4A: Ser727 [HPRD, KEA, PhosphoSite, SIGNOR, phosphoELM; PMID 10978317, 16964243, 18212344, 18669648, 19664994, 20068231, 8636128, 9468497]
RHEB: Ser130 [PhosphoSite, REACH, RLIMS-P, SIGNOR, Sparser; PMID 21336308, 24863881, 25635535, 25790369, 26622727]
SEPTIN8: Ser163 [PhosphoSite]; Ser192 [PhosphoSite]
TH: Ser19 [HPRD, KEA, PhosphoSite, REACH, SIGNOR, phosphoELM; PMID 1973163, 12421349, 24947669]; Ser40 [PhosphoSite]; Ser71 [HPRD, PhosphoSite, phosphoELM]; Ser404 [PhosphoSite]; Ser435 [HPRD, PhosphoSite]
TP53: Ser37 [HPRD, KEA, PhosphoSite, REACH, SIGNOR, Sparser, dbPTM, phosphoELM; PMID 17254968, 17624785, 19230643, 20849292, 23685072, 24818748, 26295581]
WNK4: Ser575 [PhosphoSite]

Enzyme: MAPKAPK5
Protein name: MAP kinase-activated protein kinase 5